Pathway: iron-sulfur cluster biosynthesis
Organism: Methanosarcina thermophila

Class: Cofactor biosynthesis

Member: Cysteine desulfurase IscS, gene iscS, UniProt P57795, EC 2.8.1.7
  (sulfur carrier)-H + L-cysteine = (sulfur carrier)-SH + L-alanine [RHEA:43892]
  Cofactors: pyridoxal 5'-phosphate
  Location: Cytoplasm
  Evidence for the pathway: by sequence model
